Complex: Ubiquitin E3 ligase (CUL3, KLHL9, KLHL13, RBX1)
Species: Homo sapiens
Database: CORUM
Description: Ubiquitin E3 ligase (CUL3, KLHL9, KLHL13, RBX1) is essential for mitotic division. In complex with the substrate-specific adaptors KLHL9 and KLHL13, CUL3 is required for correct chromosome alignment in metaphase, proper midzone and midbody formation, and completion of cytokinesis. The complex regulates Aurora B localization on mitotic chromosomes possibly by inhibiting its efficient removal from chromosome arms.
Functions: cullin-RING ubiquitin ligase complex; proteasome-mediated ubiquitin-dependent protein catabolic process; mitotic cytokinetic process
Cell line: HeLa cells
Purification: anti tag coimmunoprecipitation; cosedimentation through density gradient
Reference: PMID 17543862

Subunits (4):
- KLHL13 (kelch like family member 13): Kelch-like protein 13
- KLHL9 (kelch like family member 9): Kelch-like protein 9
- CUL3 (cullin 3): Cullin-3
- RBX1 (ring-box 1): E3 ubiquitin-protein ligase RBX1
